L-arginine degradation via ADI pathway in Bacillus licheniformis (strain ATCC 14580 / DSM 13 / JCM 2505 / CCUG 7422 / NBRC 12200 / NCIMB 9375 / NCTC 10341 / NRRL NRS-1264 / Gibson 46)

Class: Amino-acid degradation

Member: Arginine repressor, gene argR (BLi02596), UniProt O86130
  Location: Cytoplasm
  Function: Regulates arginine biosynthesis genes and activates arginine deiminase pathway genes.

Sub-pathway: carbamoyl phosphate from L-arginine
Step 1 of 2: Arginine deiminase, gene arcA (BLi04163), UniProt O86131, EC 3.5.3.6
  L-arginine + H2O = L-citrulline + NH4(+) [RHEA:19597]
  Location: Cytoplasm
Step 2 of 2: Ornithine carbamoyltransferase, catabolic, gene arcB (BLi04164), UniProt O86132, EC 2.1.3.3
  carbamoyl phosphate + L-ornithine = L-citrulline + phosphate + H(+) [RHEA:19513]
  Location: Cytoplasm
  Function: Reversibly catalyzes the transfer of the carbamoyl group from carbamoyl phosphate (CP) to the N(epsilon) atom of ornithine (ORN) to produce L-citrulline.
